Organism: Prochlorococcus marinus (strain MIT 9211)

Sub-pathway: biotin from 7,8-diaminononanoate
Step 2 of 2: Biotin synthase, gene bioB (P9211_10931), UniProt A9BB12, EC 2.8.1.6
  (4R,5S)-dethiobiotin + (sulfur carrier)-SH + 2 reduced [2Fe-2S]-[ferredoxin] + 2 S-adenosyl-L-methionine = (sulfur carrier)-H + biotin + 2 5'-deoxyadenosine + 2 L-methionine + 2 oxidized [2Fe-2S]-[ferredoxin] [RHEA:22060]
  Cofactors: [4Fe-4S] cluster, [2Fe-2S] cluster
  Evidence for the pathway: by sequence model

Pathway: biotin biosynthesis (cofactor biosynthesis) in Prochlorococcus marinus (strain MIT 9211).
